N-acetylmuramate degradation in Deinococcus radiodurans (strain ATCC 13939 / DSM 20539 / JCM 16871 / CCUG 27074 / LMG 4051 / NBRC 15346 / NCIMB 9279 / VKM B-1422 / R1)

Class: Amino-sugar metabolism

Member: N-acetylmuramic acid 6-phosphate etherase, gene murQ (DR_A0213), UniProt Q9RYU5, EC 4.2.1.126
  N-acetyl-D-muramate 6-phosphate + H2O = N-acetyl-D-glucosamine 6-phosphate + (R)-lactate [RHEA:26410]
  Evidence for the pathway: by sequence model
